PVR: pathway-derived functional interactions
Reactome functional interaction network. Organism: Homo sapiens.

PVR acts on [activation] SRC.
PVR is acted on by [expression control] GLI1, GLI3.
PVR is functionally linked, without direction, to [same complex, shared input] AFDN, CD226, CD96, ITGAV, ITGB3, NECTIN3.
PVR is functionally linked, without direction, to [shared input] NECTIN1.